# DBT, dihydrolipoamide branched chain transacylase E2 (Homo sapiens)

Lipid-related gene in the LIPID MAPS Proteome Database (LMP001763). Gene ID 1629. UniProt P11182.

Synonyms: BCATE2; BCKAD-E2; BCKADE2; E2; E2B
Alternate names: lipoamide acyltransferase component of branched-chain alpha-keto acid dehydrogenase complex, mitochondrial; BCKAD E2 subunit; dihydrolipoyl transacylase; branched chain acyltransferase, E2 component; dihydrolipoyllysine-residue (2-methylpropanoyl)transferase; branched-chain alpha-keto acid dehydrogenase complex component E2; E2 component of branched chain alpha-keto acid dehydrogenase complex; mitochondrial branched chain alpha-keto acid dehydrogenase transacylase subunit (E2b); dihydrolipoamide acetyltransferase component of branched-chain alpha-keto acid dehydrogenase complex; lipoamide acyltransferase component of mitochondrial branched-chain alpha-keto acid dehydrogenase complex
Map Location: 1p31
EC Number: 2.3.1.168
Summary: The branched-chain alpha-keto acid dehydrogenase complex (BCKD) is an inner-mitochondrial enzyme complex involved in the breakdown of the branched-chain amino acids isoleucine, leucine, and valine. The BCKD complex is thought to be composed of a core of 24 transacylase (E2) subunits, and associated decarboxylase (E1), dehydrogenase (E3), and regulatory subunits. This gene encodes the transacylase (E2) subunit. Mutations in this gene result in maple syrup urine disease, type 2. Alternatively spliced transcript variants have been described, but their biological validity has not been determined. [provided by RefSeq, Jul 2008]
Catalytic Activity: 2-methylpropanoyl-CoA + enzyme N(6)- (dihydrolipoyl)lysine = CoA + enzyme N(6)-(S-(2- methylpropanoyl)dihydrolipoyl)lysine.
Cofactor: Name=(R)-lipoate; Xref=ChEBI
Disease: Maple syrup urine disease 2 (MSUD2) [MIM
Function: The branched-chain alpha-keto dehydrogenase complex catalyzes the overall conversion of alpha-keto acids to acyl-CoA and CO(2). It contains multiple copies of three enzymatic components: branched-chain alpha-keto acid decarboxylase (E1), lipoamide acyltransferase (E2) and lipoamide dehydrogenase (E3). Within this complex, the catalytic function of this enzyme is to accept, and to transfer to coenzyme A, acyl groups that are generated by the branched-chain alpha-keto acid decarboxylase component.
Similarity: Belongs to the 2-oxoacid dehydrogenase family.
Similarity: Contains 1 lipoyl-binding domain.
Subcellular Location: Mitochondrion matrix.
Subunit: Forms a 24-polypeptide structural core with octahedral symmetry.
BioCyc pathways: 2-oxoisovalerate decarboxylation to isobutanoyl-CoA; isoleucine degradation I; pyruvate decarboxylation to acetyl CoA
GO function: dihydrolipoyllysine-residue (2-methylpropanoyl)transferase activity (IEA)
GO process: branched-chain amino acid catabolic process (TAS); cellular nitrogen compound metabolic process (TAS); small molecule metabolic process (TAS)
GO component: mitochondrial alpha-ketoglutarate dehydrogenase complex (TAS); mitochondrial matrix (TAS); mitochondrial nucleoid (IDA); mitochondrion (IDA)
Domains: 2-oxo acid dehydrogenase, lipoyl-binding site; 2-oxoacid dehydrogenase acyltransferase, catalytic domain; Biotin/lipoyl attachment; Chloramphenicol acetyltransferase-like domain; E3-binding domain; Lipoamide Acyltransferase; Single hybrid motif